# Holcus lanatus pollen Drug Metabolism (SMP0128268)

Organism: Homo sapiens
Category: Metabolic

## Compounds and other labels in the diagram
Amino acids; Protein